Species difference in Ang II-mediated regulation of proximal tubular Na + transport
Effects of Nitric Oxide on Renal Proximal Tubular Na+ Transport. Nobuhiko Satoh, et al. Biomed Res Int. 2017;2017:6871081. PMC5664255, F2

Species difference in Ang II-mediated regulation of proximal tubular Na + transport. In humans, Ang II dose-dependently stimulates the NO/cGMP pathway via the AT1 receptor over a wide range of concentrations (from low to high). The signalling cascade phosphorylates ERK, resulting in the stimulation of proximal tubular Na+ reabsorption, although the interplay between Ang II and NO signalling pathway on the NKA activity is still unconfirmed. In animal proximal tubules (mice, rats, and rabbits), a high concentration of Ang II also stimulates the NO/cGMP pathway, but the subsequent signalling cascade activates cGKII to exert inhibitory effects on Na+ reabsorption. As for NHE3, the inhibitory effect of Ang II is involved in the cGMP-dependent protein kinase, which is independent of the NO/cGMP pathway. Ang II, angiotensin II; AT1, angiotensin II receptor type 1; NO, nitric oxide; cGMP, guanosine 3′,5′-cyclic monophosphate; ERK, extracellular signal-regulated kinase; cGKII, cGMP-dependent protein kinase type II; NKA, Na+/K+ ATPase; NHE3, Na+/H+ exchanger isoform 3; NBCe1, Na+/HCO3− cotransporter.
